Pathway figure: Gcn5−/− EBs becomes evident early during EB differentiation
Paper: GCN5 Regulates FGF Signaling and Activates Selective MYC Target Genes during Early Embryoid Body Differentiation. Li Wang, et al. Stem Cell Reports. 2018 Jan 9;10(1):287-299. PMC5768892, F6
Text mining of the figure suggests these Homo sapiens genes: INSR, GRB10, STAT3, SPRY4, BCAT1, GLDC, MTHFD2, RPS6KA2, SRM, MYC, NMNAT2

Caption: GCN5 Affects Multiple Components of the FGF Signaling Pathway and Activates Selective Targets during Early DifferentiationTop: the abnormal phenotype of Gcn5−/− EBs becomes evident early during EB differentiation (day 5). Loss of Gcn5 leads to disorganization of the epiblast architecture that is associated with defective cytoskeleton networks (F-actin and vimentin) and decreases in progenitors fated for mesoderm. At later stages of differentiation (days 9 and 12), Gcn5−/− EBs are smaller in size and express lower levels of marker genes for ectoderm (blue), endoderm (green), and mesoderm (magenta), compared with the controls. Lighter shades indicate decreased expression levels of marker genes for each population. Middle: at day 5, GCN5 affects expression of multiple genes encoding critical components in FGF signaling and for proper activation of ERK and p38 pathways. Solid diamond, up (red) or down (green) regulated transcripts; open diamond (green), decreased protein expression; double open diamond (green), decreased protein phosphorylation. Bottom: at day 5, GCN5 is required for activation of genes important for signaling through promoter-associated H3K9ac, including four cMYC targets (blue).
